Organism: Homo sapiens
Source: UniProt family, family

Members (3):
- JAKMIP1, JAKMIP2, JAKMIP3

Category: JAKMIP